MNXR136553: Aromatic amino acid aminotransferase tryptophan

Reaction: L-leucine + indole-3-pyruvate = 4-methyl-2-oxopentanoate + L-tryptophan
Mass and charge balanced.

The same reaction in each source database:
- BiGG aratry1 (Aromatic amino acid aminotransferase tryptophan): L-Leucine + Indolepyruvate C11H8NO3 = 4-Methyl-2-oxopentanoate + L-Tryptophan
- ModelSEED rxn11202 (Aminotransferase; rll_25): L-Tryptophan + 4MOP = L-Leucine + Indolepyruvate
